Text mining of the figure suggests these Homo sapiens genes: GRB2, PTEN, MTOR

Caption: TKIs inhibit TKs-mediated signaling pathway. TKIs inhibit tyrosine kinase, consequently interrupting the subsequent downstream signaling pathways, influencing cell proliferation and differentiation and leading to the arrest of cell growth
Paper: Tyrosine kinase inhibitors enhanced the efficacy of conventional chemotherapeutic agent in multidrug resistant cancer cells. Shaocong Wu, et al. Mol Cancer. 2018;17:25. PMC5817862, F2
Pathway figure: TKIs inhibit TKs-mediated signaling pathway
